Compound: Resistin
KEGG compound C18190

Properties:
- Sequence: Lys Thr Leu Cys Ser Met Glu Glu Ala Ile Asn Glu Arg Ile Gln Glu Val Ala Gly Ser Leu Ile Phe Arg Ala Ile Ser Ser Ile Gly Leu Glu Cys Gln Ser Val Thr Ser Arg Gly Asp Leu Ala Thr Cys Pro Arg Gly Phe Ala Val Thr Gly Cys Thr Cys Gly Ser Ala Cys Gly Ser Trp Asp Val Arg Ala Glu Thr Thr Cys His Cys Gln Cys Ala Gly Met Asp Trp Thr Gly Ala Arg Cys Cys Arg Val Gln Pro
- Type: Peptide
- Organism: Homo sapiens

Classification:
- Compounds with biological roles > Hormones and transmitters > Peptide hormones > Resistin
- Bioactive peptides > Non-endocrine glands secretion peptides > Adipocytes secretion peptide

Cross-references:
- PubChem: 96024406
